# Glycyl-tRNA synthetase alpha subunit (glyQ, PA0009); also called Glycine--tRNA ligase alpha subunit, GlyRS

Organism: Pseudomonas aeruginosa PAO1
Location: Cytoplasm
General function: Involved in nucleotide binding
Specific function: ATP + glycine + tRNA(Gly) = AMP + diphosphate + glycyl-tRNA(Gly)

## Reactions
Adenosine triphosphate + Glycine + tRNA(Gly) <=> Adenosine monophosphate + Glycyl-tRNA(Gly) + Pyrophosphate
Glycine + Adenosine triphosphate + Hydrogen ion + tRNA(gly) => Adenosine monophosphate + Pyrophosphate + Glycyl-tRNA(Gly)
a tRNAgly + glycine + ATP + H+ => a glycyl-[tRNAgly] + AMP + diphosphate

## Metabolites
Adenosine monophosphate; Adenosine triphosphate; Glycine; Hydrogen ion; Pyrophosphate

## Gene Ontology
Component: cell part; cytoplasm; intracellular part
Function: adenyl nucleotide binding; adenyl ribonucleotide binding; aminoacyl-tRNA ligase activity; ATP binding; binding; catalytic activity; glycine-tRNA ligase activity; ligase activity; ligase activity, forming aminoacyl-tRNA and related compounds; ligase activity, forming carbon-oxygen bonds; nucleoside binding; nucleotide binding; purine nucleoside binding
Process: biosynthetic process; cellular macromolecule biosynthetic process; cellular macromolecule metabolic process; glycyl-tRNA aminoacylation; macromolecule biosynthetic process; macromolecule metabolic process; metabolic process; ncRNA metabolic process; RNA metabolic process; translation; tRNA aminoacylation; tRNA aminoacylation for protein translation; tRNA metabolic process